Heme A biosynthesis in Macrococcoides caseolyticum (strain JCSC5402) (Macrococcus caseolyticus)

Class: Porphyrin-containing compound metabolism

Sub-pathway: heme A from heme O
Step 1 of 1: Heme A synthase, gene ctaA (MCCL_0730), UniProt B9EB26, EC 1.17.99.9
  Fe(II)-heme o + 2 A + H2O => Fe(II)-heme a + 2 AH2 [RHEA:63388]
  Cofactors: heme b
  Location: Cell membrane; Multi-pass membrane protein
  Evidence for the pathway: by sequence model
